Organism: Homo sapiens
Source: CellChatDB v2

Ligand -> receptor pairs (+ joins subunits):
1. SLITRK1 -> PTPRD (secreted signaling; PMID 30648269, 30822649)
2. SLITRK1 -> PTPRS (secreted signaling; PMID 30648269, 30822649)
3. SLITRK2 -> PTPRD (secreted signaling; PMID 30648269, 30822649)
4. SLITRK2 -> PTPRS (secreted signaling; PMID 30648269, 30822649)
5. SLITRK3 -> PTPRD (secreted signaling; PMID 30648269, 30822649)
6. SLITRK4 -> PTPRS (secreted signaling; PMID 30648269, 30822649)
7. SLITRK5 -> PTPRS (secreted signaling; PMID 30648269, 30822649)
8. SLITRK6 -> PTPRS (secreted signaling; PMID 30648269, 30822649)

Ligand-side genes: SLITRK1 (SLIT and NTRK-like protein 1); SLITRK2 (SLIT and NTRK-like protein 2); SLITRK3 (SLIT and NTRK-like protein 3); SLITRK4 (SLIT and NTRK-like protein 4); SLITRK5 (SLIT and NTRK-like protein 5); SLITRK6 (SLIT and NTRK-like protein 6)
Receptor genes: PTPRD (Receptor-type tyrosine-protein phosphatase delta); PTPRS (Receptor-type tyrosine-protein phosphatase S)

Signalling family: SLITRK signalling